Reaction: 2'-Deoxyuridine 3',5'-bisphosphate + H2O = dUMP + phosphate
Not balanced or not checked.

The same reaction in each source database:
- SABIO-RK: H2O + 2'-Deoxyuridine 3',5'-bisphosphate = Phosphate + dUMP

Names: 3',5'-nucleoside bisphosphate phosphatase
EC numbers: 3.1.3.97 (3',5'-nucleoside bisphosphate phosphatase)
Source identifiers: SABIO-RK 14298
MetaNetX MNXR172187
